Organism: Synechocystis sp. (strain ATCC 27184 / PCC 6803 / Kazusa)

Member: 7-cyano-7-deazaguanine synthase, gene queC (slr0527), UniProt Q55468, EC 6.3.4.20
  7-carboxy-7-carbaguanine + NH4(+) + 2 ATP => 7-cyano-7-carbaguanine + 2 AMP + 2 diphosphate + 2 H(+) [RHEA:27982]
  7-carboxy-7-carbaguanine + ATP + H(+) => 7-carboxyadenylyl-7-carbaguanine + diphosphate [RHEA:85175]
  7-carboxyadenylyl-7-carbaguanine + NH4(+) => 7-amido-7-carbaguanine + AMP + 2 H(+) [RHEA:85179]
  7-amido-7-carbaguanine + ATP => 7-iminomethyladenylyl-7-carbaguanine + diphosphate [RHEA:85183]
  7-iminomethyladenylyl-7-carbaguanine => 7-cyano-7-carbaguanine + AMP + H(+) [RHEA:85187]
  Cofactors: Zn(2+)
  Evidence for the pathway: by sequence model
Member: 6-carboxy-5,6,7,8-tetrahydropterin synthase, gene queD (slr0078), UniProt Q55798, EC 4.1.2.50
  7,8-dihydroneopterin 3'-triphosphate + H2O => 6-carboxy-5,6,7,8-tetrahydropterin + triphosphate + acetaldehyde + 2 H(+) [RHEA:27966]
  Cofactors: Zn(2+)
  Evidence for the pathway: by similarity
Member: 7-carboxy-7-deazaguanine synthase, gene queE (sll2011), UniProt P73667, EC 4.3.99.3
  6-carboxy-5,6,7,8-tetrahydropterin + H(+) = 7-carboxy-7-carbaguanine + NH4(+) [RHEA:27974]
  Cofactors: [4Fe-4S] cluster, S-adenosyl-L-methionine, Mg(2+)
  Function: Catalyzes the complex heterocyclic radical-mediated conversion of 6-carboxy-5,6,7,8-tetrahydropterin (CPH4) to 7-carboxy-7-deazaguanine (CDG), a step common to the biosynthetic pathways of all 7-deazapurine-containing compounds.
  Evidence for the pathway: by sequence model

Pathway: 7-cyano-7-deazaguanine biosynthesis (purine metabolism) in Synechocystis sp. (strain ATCC 27184 / PCC 6803 / Kazusa).
